# small nucleolar RNA SNORD26
KEGG ortholog K26296
Symbol: SNORD26, U26

Genes in model organisms:
- Homo sapiens (human): SNORD26
- Mus musculus (house mouse): Gm25894
- Rattus norvegicus (rat): Snord26
